Ortholog: limb region 1 protein
KEGG ortholog K25217
Symbol: LMBR1

## Diseases
- Acheiropodia (H00629)
- Triphalangeal thumb-polysyndactyly syndrome (H00855)
- Syndactyly (H01095)
- Preaxial polydactyly (H02332)
- Laurin-Sandrow syndrome (H02333)

## Functional classification
- KEGG Orthology (KO) > Brite Hierarchies > Protein families: genetic information processing > Membrane trafficking
- Membrane trafficking > Endocytosis > Clathrin-mediated endocytosis > Others

## Genes in model organisms
- Homo sapiens (human): LMBR1
- Mus musculus (house mouse): Lmbr1
- Rattus norvegicus (rat): Lmbr1
- Danio rerio (zebrafish): lmbr1

## References
- Clark RM et al. A novel candidate gene for mouse and human preaxial polydactyly with altered expression in limbs of Hemimelic extra-toes mutant mice. Genomics 67:19-27 (2000) doi:10.1006/geno.2000.6225
